Vilanterol
KEGG drug group DG01236

[Class]
- Cardiovascular agent
- DG01456  Adrenergic receptor agonist
- DG01455  beta-Adrenergic receptor agonist
- DG01452  beta2-Adrenergic receptor agonist

[Members]
- D09696  Vilanterol (USAN/INN)
- D09697  Vilanterol trifenatate (JAN/USAN)
